Relations of Homo sapiens EBLN1 in Comparative Toxicogenomics Database, through Pathway Commons

EBLN1 is affected by N(alpha)-methyl-L-tryptophan [PMID 31054353].